A KEGG ortholog group

Pathways:
Calcium signaling pathway (map04020)
Neuroactive ligand-receptor interaction (map04080)
Neuroactive ligand signaling (map04082)
Taste transduction (map04742)

Diseases:
Deafness, autosomal dominant (H00604)

Functional classification:
KEGG Orthology (KO) > Brite Hierarchies > Protein families: signaling and cellular processes > Ion channels
Ion channels > Ligand-gated channels > ATP-gated cation channel (P2X)

The ortholog described above: P2X purinoceptor 2
KEGG ortholog K05216
Symbol: P2RX2

Genes in model organisms:
Homo sapiens (human): P2RX2
Mus musculus (house mouse): P2rx2
Rattus norvegicus (rat): P2rx2
Danio rerio (zebrafish): p2rx2

Cross-references:
GO: 0001614 0004931
TC: 1.A.7.1.2

References:
Brake AJ et al. New structural motif for ligand-gated ion channels defined by an ionotropic ATP receptor. Nature 371:519-23 (1994) PMID:7523952
